SBML model, repository nick0413/Sociofisica: Complement cascade (part 3 of 6)

Publication: PMID 11213801, PMID 15476920, PMID 14698228, PMID 11044372, PMID 3052276
Annotated as: Reactome R-HSA-166658, GO:0006956

In the complement cascade, a panel of soluble molecules rapidly and effectively senses a danger or damage and triggers reactions to provide a response that discriminates among foreign intruders, cellular debris, healthy and altered host cells (Ricklin D et al. 2010). Complement proteins circulate in the blood stream in functionally inactive states. When triggered the complement cascade generates enzymatically active molecules (such as C3/C5 convertases) and biological effectors: opsonins (C3b, C3d and C4b), anaphylatoxins (C3a and C5a), and C5b, which initiates assembly of the lytic membrane attack complex (MAC). Three branches lead to complement activation: the classical, lectin and alternative pathways (Kang YH et al. 2009; Ricklin D et al. 2010). The classical pathway is initiated by C1 complex binding to immune complexes, pentraxins or other targets such as apoptotic cells leading to cleavage of C4 and C2 components and formation of the classical C3 convertase, C4bC2a. The lectin pathway is activated by binding of mannan-binding lectin (MBL) to repetitive carbohydrate residues, or by binding of ficolins to carbohydrate or acetylated groups on target surfaces. MBL and ficolins interact with MBL-associated serine proteases (MASP) leading to cleavage of C4 and C2 and formation of the classical C3 convertase, C4bC2a. The alternative pathway is spontaneously activated by the hydrolysis of the internal thioester group of C3 to give C3(H2O). Alternative pathway activation involves interaction of C3(H2O) and/or previously generated C3b with factor B, which is cleaved by factor D to generate the alternative C3 convertases C3(H2O)Bb and/or C3bBb. All three pathways merge at the proteolytic cleavage of component C3 by C3 convertases to form opsonin C3b and anaphylatoxin C3a. C3b covalently binds to glycoproteins scattered across the target cell surface. This is followed by an amplification reaction that generates additional C3 convertases and deposits more C3b at the local site. C3b can also bind to C3 convertases switching them to C5 convertases, which mediate C5 cleavage leading to MAC formation. Thus, the activation of the complement system leads to several important outcomes: opsonization of target cells to enhance phagocytosis, lysis of target cells via membrane attack complex (MAC) assembly on the cell surface, production of anaphylatoxins C3a/C5a involved in the host inflammatory response, C5a-mediated leukocyte chemotaxis, and clearance of antibody-antigen complexes. The complement system is able to distinguish between pathological and physiological challenges, i.e. the outcomes of complement activation are predetermined by the trigger and are tightly tuned by a combination of initiation events with several regulatory mechanisms. These regulatory mechanisms use soluble (e.g., C4BP, CFI and CFH) and membrane-bound regulators (e.g., CR1, CD46(MCP), CD55(DAF) and CD59) and are coordinated by complement receptors such as CR1, CR2, etc. In response to microbial infection complement activation results in flagging microorganisms with opsonins for facilitated phagocytosis, formation of MAC on cells such as Gram-negative bacteria leading to cell lysis, and release of C3a and C5a to stimulate downstream immune responses and to attract leukocytes. Most pathogens can be eliminated by these complement-mediated host responses, though some pathogenic microorganisms have developed ways of avoiding complement recognition or blocking host complement attack resulting in greater virulence (Lambris JD et al. 2008; Serruto D et al. 2010). All three complement pathways (classical, lectin and alternative) have been implicated in clearance of dying cells (Mevorach D et al. 1998; Ogden CA et al. 2001; Gullstrand B et al.2009; Kemper C et al. 2008). Altered surfaces of apoptotic cells are recognized by complement proteins leading to opsonization and subsequent phagocytosis. In contrast to pathogens, apoptotic cells are believed to induce only a limited complement activation by allowing opsonization of altered surfaces but restricting the terminal pathway of MAC formation (Gershov D et al. 2000; Braunschweig A and Jozsi M 2011). Thus, opsonization facilitates clearance of dying cells and cell debris without triggering danger signals and further inflammatory responses (Fraser DA et al. 2007, 2009; Benoit ME et al. 2012). C1q-mediated complement activation by apoptotic cells has been shown in a variety of human cells: keratinocytes, human umbilical vein endothelial cells (HUVEC), Jurkat T lymphoblastoid cells, lung adenocarcinoma cells (Korb LC and Ahearn JM 1997; Mold C and Morris CA 2001; Navratil JS et al. 2001; Nauta AJ et al. 2004). In addition to C1q the opsonization of apoptotic Jurkat T cells with MBL also facilitated clearance of these cells by both dendritic cells (DC) and macrophages (Nauta AJ et al. 2004). Also C3b, iC3b and C4b deposition on apoptotic cells as a consequence of activation of the complement cascade may promote complement-mediated phagocytosis. C1q, MBL and cleavage fragments of C3/C4 can bind to several receptors expressed on macrophages (e.g. cC1qR (calreticulin), CR1, CR3, CR4) suggesting a potential clearance mechanism through this interaction (Mevorach D et al. 1998; Ogden CA et al. 2001). Apoptosis is also associated with an altered expression of complement regulators on the surface of apoptotic cells. CD46 (MCP) bound to the plasma membrane of a healthy cell protects it from complement-mediated attack by preventing deposition of C3b and C4b, and reduced expression of CD46 on dying cells may lead to enhanced opsonization (Elward K et al. 2005). Upregulation of CD55 (DAF) and CD59 on apoptotic cell surfaces may protect damaged cells against complement mediated lysis (Pedersen ED et al. 2007; Iborra A et al. 2003; Hensel F et al. 2001). In addition, fluid-phase complement regulators such as C4BP, CFH may also inhibit lysis of apoptotic cells by limiting complement activation (Trouw LA et al 2007; Braunschweig A and Jozsi M. 2011). Complement facilitates the clearance of immune complexes (IC) from the circulation (Chevalier J and Kazatchkine MD 1989; Nielsen CH et al. 1997). Erythrocytes bear clusters of complement receptor 1 (CR1 or CD35), which serves as an immune adherence receptor for C3 and/or C4 fragments deposited on IC that are shuttled to liver and spleen, where IC are transferred and processed by tissue macrophages through an Fc receptor-mediated process. Complement proteins are always present in the blood and a small percentage spontaneously activate. Inappropriate activation leads to host cell damage, so on healthy human cells any complement activation or amplification is strictly regulated by surface-bound regulators that accelerate decay of the convertases (CR1, CD55), act as a cofactor for the factor I (CFI)-mediated degradation of C3b and C4b (CR1, CD46), or prevent the formation of MAC (CD59). Soluble regulators such as C4BP, CFH and FHL1 recognize self surface pattern-like glycosaminoglycans and further impair activation. Complement components interact with other biological systems. Upon microbial infection complement acts in cooperation with Toll-like receptors (TLRs) to amplify innate host defense. Anaphylatoxin C5a binds C5a receptor (C5aR) resulting in a synergistic enhancement of the TLR and C5aR-mediated proinflammatory cytokine response to infection. This interplay is negatively modulated by co-ligation of TLR and the second C5a receptor, C5L2, suggesting the existence of complex immunomodulatory interactions (Kohl J 2006; Hajishengallis G and Lambris JD 2010). In addition to C5aR and C5L2, complement receptor 3 (CR3) facilitates TLR2 or TLR4 signaling pathways by promoting a recruitment of their sorting adaptor TIRAP (MAL) to the receptor complex (van Bruggen R et al. 2007; Kagan JC and Medzhitov R 2006). Complement may activate platelets or facilitate biochemical and morphological changes in the endothelium potentiating coagulation and contributing to homeostasis in response to injury (Oikonomopoulou K et al. 2012). The interplay of complement and coagulation also involves cleavage of C3 and C5 convertases by coagulation proteases, generating biologically active anaphylatoxins (Amara U et al. 2010). Complement is believed to link the innate response to both humoral and cell-mediated immunity (Toapanta FR and Ross TM 2006; Mongini PK et al. 1997). The majority of published data is based on experiments using mouse as a model organism. Further characterization of the influence of complement on B or T cell activation is required for the human system, since differences between murine models and the human system are not yet fully determined. Complement is also involved in regulation of mobilization and homing of hematopoietic stem/progenitor cells (HSPCs) from bone marrow to the circulation and peripheral tissue in order to accommodate blood cell replenishment (Reca R et al. 2006). Thus, the complement syst

- iC3b [extracellular region]: symbol species_976805; Reactome R-HSA-976805; Reactome R-MMU-976805; Reactome R-RNO-976805; Reactome R-CFA-976805; Reactome R-BTA-976805; Reactome R-SSC-976805; Reactome R-DRE-976805; Reactome R-XTR-976805. Derived from a Reactome Complex. Here is Reactomes nested structure for this complex: (3xP01024). Reactome uses a nested structure for complexes, which cannot be fully represented in SBML Level 3 Version 1 core
- CPN, CBP2 [extracellular region]: symbol species_8852827; Reactome R-HSA-8852827; Reactome R-MMU-8852827; Reactome R-RNO-8852827; Reactome R-CFA-8852827; Reactome R-BTA-8852827; Reactome R-SSC-8852827; Reactome R-DRE-3229248; Reactome R-XTR-8852825. Derived from a Reactome DefinedSet. This is a list of alternative entities, any of which can perform the given function
- CL-LK:MASP1 dimer:MASP2 dimer [extracellular region]: symbol species_8852513; Reactome R-HSA-8852513; Reactome R-MMU-8852513; Reactome R-RNO-8852513; Reactome R-CFA-8852513; Reactome R-BTA-8852513; Reactome R-SSC-8852513; Reactome R-DRE-8852513; Reactome R-XTR-8852513. Derived from a Reactome Complex. Here is Reactomes nested structure for this complex: (Q9Y6Z7, 2xO00187, 2xP48740, 2xQ9BWP8). Reactome uses a nested structure for complexes, which cannot be fully represented in SBML Level 3 Version 1 core
- FCN2 dodecamer:MASP1 dimer:MASP2-1 dimer [extracellular region]: symbol species_2855087; Reactome R-HSA-2855087; Reactome R-MMU-2855087; Reactome R-RNO-2855087; Reactome R-CFA-2855087; Reactome R-BTA-2855087; Reactome R-SSC-2855087; Reactome R-XTR-2855087; Reactome R-GGA-2855087. Derived from a Reactome Complex. Here is Reactomes nested structure for this complex: (12xQ15485, 2xO00187, 2xP48740). Reactome uses a nested structure for complexes, which cannot be fully represented in SBML Level 3 Version 1 core
- C1Q [extracellular region]: symbol species_173579; Reactome R-HSA-173579; Reactome R-MMU-173579; Reactome R-RNO-173579; Reactome R-CFA-173579; Reactome R-BTA-173579; Reactome R-SSC-173579; Reactome R-DRE-173579; Reactome R-XTR-173579. Derived from a Reactome Complex. Here is Reactomes nested structure for this complex: (6xP02745, 6xP02747, 6xP02746). Reactome uses a nested structure for complexes, which cannot be fully represented in SBML Level 3 Version 1 core
- FCN1 ligands [plasma membrane]: symbol species_2855114; Reactome R-ALL-2855114; CHEBI:28009; CHEBI:28879; CHEBI:40356. Derived from a Reactome DefinedSet. This is a list of alternative entities, any of which can perform the given function
- CD46:Cell surface:C4b [plasma membrane]: symbol species_981669; Reactome R-HSA-981669; Reactome R-MMU-981669; Reactome R-RNO-981669; Reactome R-CFA-981669; Reactome R-BTA-981669; Reactome R-SSC-981669; Reactome R-DRE-981669; Reactome R-XTR-981669. Derived from a Reactome Complex. Here is Reactomes nested structure for this complex: (3xP0C0L5, P15529, 3xP0C0L4). Reactome uses a nested structure for complexes, which cannot be fully represented in SBML Level 3 Version 1 core
- C7 [extracellular region]: symbol species_173707; Reactome R-HSA-173707; Reactome R-MMU-173707; Reactome R-RNO-173707; Reactome R-CFA-173707; Reactome R-BTA-173707; Reactome R-SSC-173707; Reactome R-DRE-173707; Reactome R-XTR-173707. Derived from a Reactome EntityWithAccessionedSequence. This is a protein
- Complement factor 3 [extracellular region]: symbol species_166822; Reactome R-HSA-166822; Reactome R-MMU-166822; Reactome R-RNO-166822; Reactome R-CFA-166822; Reactome R-BTA-166822; Reactome R-SSC-166822; Reactome R-DRE-166822; Reactome R-XTR-166822. Derived from a Reactome Complex. Here is Reactomes nested structure for this complex: (2xP01024). Reactome uses a nested structure for complexes, which cannot be fully represented in SBML Level 3 Version 1 core Linked by disulphide bond between positions 559 and 816.
- CFI [extracellular region]: symbol species_976749; Reactome R-HSA-976749; Reactome R-MMU-976749; Reactome R-RNO-976749; Reactome R-CFA-976749; Reactome R-BTA-976749; Reactome R-SSC-976749; Reactome R-DRE-976749; Reactome R-XTR-976749. Derived from a Reactome Complex. Here is Reactomes nested structure for this complex: (2xP05156). Reactome uses a nested structure for complexes, which cannot be fully represented in SBML Level 3 Version 1 core
- C3c [extracellular region]: symbol species_3266497; Reactome R-HSA-3266497; Reactome R-MMU-3266497; Reactome R-RNO-3266497; Reactome R-CFA-3266497; Reactome R-SSC-3266497; Reactome R-DRE-3266497; Reactome R-XTR-3266497; Reactome R-GGA-3266497. Derived from a Reactome Complex. Here is Reactomes nested structure for this complex: (3xP01024). Reactome uses a nested structure for complexes, which cannot be fully represented in SBML Level 3 Version 1 core
- Activated thrombin, (ELANE) [extracellular region]: symbol species_8852723; Reactome R-HSA-8852723; CHEBI:29108; Reactome R-MMU-8852723; Reactome R-CFA-8852723; Reactome R-BTA-8852723; Reactome R-SSC-8852723; Reactome R-DRE-8852723; Reactome R-GGA-156786. Derived from a Reactome CandidateSet. A list of entities, one or more of which might perform the given function
- C8 [extracellular region]: symbol species_173713; Reactome R-HSA-173713; Reactome R-MMU-173713; Reactome R-RNO-173713; Reactome R-CFA-173713; Reactome R-BTA-173713; Reactome R-SSC-173713; Reactome R-DRE-173713; Reactome R-XTR-173713. Derived from a Reactome Complex. Here is Reactomes nested structure for this complex: (P07358, P07357, P07360). Reactome uses a nested structure for complexes, which cannot be fully represented in SBML Level 3 Version 1 core
- Ca2+ [extracellular region]: symbol species_74112; CHEBI:29108; Reactome R-ALL-74112. Derived from a Reactome SimpleEntity. This is a small compound
- CR1 [plasma membrane]: symbol species_977369; Reactome R-HSA-977369; Reactome R-MMU-977369; Reactome R-RNO-977369; Reactome R-CFA-977369; Reactome R-SSC-977369; Reactome R-DRE-977369; Reactome R-DRE-977369-2; Reactome R-DRE-977369-3. Derived from a Reactome EntityWithAccessionedSequence. This is a protein
- C4bC2a, C3bBb [plasma membrane]: symbol species_977357; Reactome R-HSA-977357; Reactome R-MMU-977357; Reactome R-RNO-166784; Reactome R-CFA-977357; Reactome R-BTA-977357; Reactome R-SSC-977357; Reactome R-DRE-977357; Reactome R-XTR-977357. Derived from a Reactome DefinedSet. This is a list of alternative entities, any of which can perform the given function
- C4a [extracellular region]: symbol species_981725; Reactome R-HSA-981725; Reactome R-MMU-166737; Reactome R-RNO-166737-3; Reactome R-CFA-166737; Reactome R-BTA-981725; Reactome R-SSC-166737; Reactome R-DRE-981725; Reactome R-XTR-166737. Derived from a Reactome DefinedSet. This is a list of alternative entities, any of which can perform the given function
- CFB(260-764) [extracellular region]: symbol species_182453; Reactome R-HSA-182453; Reactome R-MMU-182453; Reactome R-CFA-182453; Reactome R-BTA-182453; Reactome R-SSC-182453; Reactome R-DRE-182453; Reactome R-XTR-182453. Derived from a Reactome EntityWithAccessionedSequence. This is a protein
- CFH:C3b [extracellular region]: symbol species_976755; Reactome R-HSA-976755; Reactome R-MMU-976755; Reactome R-RNO-976755; Reactome R-CFA-976755; Reactome R-BTA-976755; Reactome R-SSC-976755; Reactome R-DRE-976755; Reactome R-XTR-976755. Derived from a Reactome Complex. Here is Reactomes nested structure for this complex: (2xP01024, P08603). Reactome uses a nested structure for complexes, which cannot be fully represented in SBML Level 3 Version 1 core
- C5 inhibitors [extracellular region]: symbol species_9691614; Reactome R-ALL-9691614. Derived from a Reactome CandidateSet. A list of entities, one or more of which might perform the given function
- Complement Factor 4 [extracellular region]: symbol species_981697; Reactome R-HSA-981697; Reactome R-MMU-166732; Reactome R-RNO-166732; Reactome R-CFA-166732; Reactome R-BTA-981697; Reactome R-SSC-166732; Reactome R-DRE-981697; Reactome R-XTR-166732. Derived from a Reactome DefinedSet. This is a list of alternative entities, any of which can perform the given function
- C9(22-559) [extracellular region]: symbol species_173717; Reactome R-HSA-173717; Reactome R-MMU-173717; Reactome R-RNO-173717; Reactome R-CFA-173717; Reactome R-BTA-173717; Reactome R-SSC-173717; Reactome R-DRE-173717; Reactome R-XTR-173717. Derived from a Reactome EntityWithAccessionedSequence. This is a protein
- C3b [extracellular region]: symbol species_166832; Reactome R-HSA-166832; Reactome R-MMU-166832; Reactome R-RNO-166832; Reactome R-CFA-166832; Reactome R-BTA-166832; Reactome R-SSC-166832; Reactome R-DRE-166832; Reactome R-XTR-166832. Derived from a Reactome Complex. Here is Reactomes nested structure for this complex: (2xP01024). Reactome uses a nested structure for complexes, which cannot be fully represented in SBML Level 3 Version 1 core Linked by disulphide bond between positions 559 and 816.
- CR2:C3d,C3dg,iC3b:CD19:CD81 [plasma membrane]: symbol species_8853254; Reactome R-HSA-8853254; Reactome R-MMU-8853254; Reactome R-RNO-8853254; Reactome R-CFA-8853254; Reactome R-BTA-8853254; Reactome R-SSC-8853254. Derived from a Reactome Complex. Here is Reactomes nested structure for this complex: (P15391, 5xP01024, P60033, P20023). Reactome uses a nested structure for complexes, which cannot be fully represented in SBML Level 3 Version 1 core
- CD46 [plasma membrane]: symbol species_977362; Reactome R-HSA-977362; Reactome R-MMU-977362; Reactome R-RNO-977362; Reactome R-CFA-977362; Reactome R-BTA-977362; Reactome R-SSC-977362; Reactome R-DRE-977362; Reactome R-DRE-977362-2. Derived from a Reactome EntityWithAccessionedSequence. This is a protein
- CFI:CFH,FHR3:iC3b [plasma membrane]: symbol species_8852842; Reactome R-HSA-8852842; Reactome R-MMU-8852842; Reactome R-RNO-8852842; Reactome R-CFA-8852842; Reactome R-BTA-8852842; Reactome R-SSC-8852842; Reactome R-DRE-8852842; Reactome R-XTR-8852842. Derived from a Reactome Complex. Here is Reactomes nested structure for this complex: (3xP01024, Q02985, 2xP05156, P08603). Reactome uses a nested structure for complexes, which cannot be fully represented in SBML Level 3 Version 1 core
- CFI(19-335) [extracellular region]: symbol species_976782; Reactome R-HSA-976782; Reactome R-MMU-976782; Reactome R-RNO-976782; Reactome R-CFA-976782; Reactome R-BTA-976782; Reactome R-SSC-976782; Reactome R-DRE-976782; Reactome R-XTR-976782. Derived from a Reactome EntityWithAccessionedSequence. This is a protein
- CLU:C5b:C6:C7, C8, C9 [extracellular region]: symbol species_8852569; Reactome R-HSA-8852569; Reactome R-MMU-8852569; Reactome R-RNO-8852569; Reactome R-CFA-8852569; Reactome R-BTA-8852569; Reactome R-SSC-8852569; Reactome R-DRE-8852569; Reactome R-XTR-8852569. Derived from a Reactome Complex. Here is Reactomes nested structure for this complex: (P07358, P02748, P07357, P07360, 2xP10909, 2xP01031, P10643, P13671). Reactome uses a nested structure for complexes, which cannot be fully represented in SBML Level 3 Version 1 core
- C4b:C2a:C3b [plasma membrane]: symbol species_173635; Reactome R-HSA-173635; Reactome R-MMU-173635; Reactome R-RNO-173635; Reactome R-CFA-173635; Reactome R-BTA-173635; Reactome R-SSC-173635; Reactome R-DRE-173635; Reactome R-XTR-173635. Derived from a Reactome Complex. Here is Reactomes nested structure for this complex: (2xP01024, P06681, 3xP0C0L5, 3xP0C0L4). Reactome uses a nested structure for complexes, which cannot be fully represented in SBML Level 3 Version 1 core
- H2O [extracellular region]: symbol species_109276; CHEBI:15377; Reactome R-ALL-109276. Derived from a Reactome SimpleEntity. This is a small compound
- C3f [extracellular region]: symbol species_976779; Reactome R-HSA-976779; Reactome R-MMU-976779; Reactome R-RNO-976779; Reactome R-CFA-976779; Reactome R-BTA-976779; Reactome R-SSC-976779; Reactome R-DRE-976779; Reactome R-XTR-976779. Derived from a Reactome EntityWithAccessionedSequence. This is a protein
- Activated C1S:SERPING1 [extracellular region]: symbol species_8959917; Reactome R-HSA-8959917; Reactome R-MMU-8959917; Reactome R-RNO-8959917; Reactome R-CFA-8959917; Reactome R-BTA-8959917; Reactome R-SSC-8959917; Reactome R-DRE-8959917; Reactome R-XTR-8959917. Derived from a Reactome Complex. Here is Reactomes nested structure for this complex: (P05155, 2xP09871). Reactome uses a nested structure for complexes, which cannot be fully represented in SBML Level 3 Version 1 core
- C5a [extracellular region]: symbol species_173677; Reactome R-HSA-173677; Reactome R-MMU-173677; Reactome R-CFA-173677; Reactome R-BTA-173677; Reactome R-SSC-173677; Reactome R-DRE-173677; Reactome R-XTR-173677; Reactome R-GGA-173677. Derived from a Reactome EntityWithAccessionedSequence. This is a protein
- Antigen:IgG:C1Q:2xC1R:2xC1S [plasma membrane]: symbol species_173582; Reactome R-HSA-173582; Reactome R-MMU-173582; Reactome R-RNO-173582; Reactome R-CFA-173582; Reactome R-BTA-173582; Reactome R-SSC-173582; Reactome R-DRE-173582; Reactome R-XTR-173582. Derived from a Reactome Complex. Here is Reactomes nested structure for this complex: (2xA0A0C4DH73, 2xP04433, 2xP06312, 2xP01860, 2xP01742, 2xQ5NV83, 2xA0M8Q6, 2xP01780, 2xP01593, 2xP01768, 2xP01717, 2xQ5NV84, 2xP01861, 2xA2KUC3, 2xP01714, 4xP23083, 2xQ5NV61, 2xP01817, 2xP01772, 2xA0A075B6P5, 2xA2NXD2, 2xP04211, 2xP0CF74, 6xP02747, 2xP01767, 6xP02746, 2xP01602, 2xQ5NV79, 2xP09871, 2xQ5NV86, 2xP01611, 2xQ5NV92, 2xP06310, 2xQ5NV69, 2xP04432, 2xP01743, 2xQ5NV87, 2xQ5NV66, 2xP01709, 2xQ5NV89, 2xP01599, 2xP01721, 2xA0A075B6S6, 2xA2NJV5, 2xP01859, 2xP01762, 2xP01824, 2xP01615, 2xP01614, 2xP01834, 2
- CD55:C4b [plasma membrane]: symbol species_981639; Reactome R-HSA-981639; Reactome R-MMU-981639; Reactome R-RNO-981639; Reactome R-CFA-981639; Reactome R-BTA-981639; Reactome R-SSC-981639; Reactome R-GGA-981639. Derived from a Reactome Complex. Here is Reactomes nested structure for this complex: (3xP0C0L5, P08174, 3xP0C0L4). Reactome uses a nested structure for complexes, which cannot be fully represented in SBML Level 3 Version 1 core
- CD55:C3 convertase complexes [plasma membrane]: symbol species_981657; Reactome R-HSA-981657; Reactome R-MMU-981657; Reactome R-RNO-981620; Reactome R-CFA-981657; Reactome R-BTA-981657; Reactome R-SSC-981657; Reactome R-GGA-981620. Derived from a Reactome DefinedSet. This is a list of alternative entities, any of which can perform the given function
- CFI:CD46, CR1:C4b, C3b complexes [plasma membrane]: symbol species_977599; Reactome R-HSA-977599; Reactome R-MMU-977599; Reactome R-RNO-977599; Reactome R-CFA-977599; Reactome R-BTA-977599; Reactome R-SSC-977599; Reactome R-DRE-977599; Reactome R-XTR-977599. Derived from a Reactome Complex. Here is Reactomes nested structure for this complex: (4xP01024, 6xP0C0L5, 2xP05156, 2xP15529, 6xP0C0L4, 2xP17927). Reactome uses a nested structure for complexes, which cannot be fully represented in SBML Level 3 Version 1 core
- C3a-desArg, C5a-desArg [extracellular region]: symbol species_8852831; Reactome R-HSA-8852831; Reactome R-MMU-8852831; Reactome R-RNO-8852808; Reactome R-CFA-8852831; Reactome R-BTA-8852831; Reactome R-SSC-8852831; Reactome R-DRE-8852831; Reactome R-XTR-8852808. Derived from a Reactome DefinedSet. This is a list of alternative entities, any of which can perform the given function
- Membrane Attack Complex [plasma membrane]: symbol species_173728; Reactome R-HSA-173728; Reactome R-MMU-173728; Reactome R-RNO-173728; Reactome R-CFA-173728; Reactome R-BTA-173728; Reactome R-SSC-173728; Reactome R-DRE-173728; Reactome R-XTR-173728. Derived from a Reactome Complex. Here is Reactomes nested structure for this complex: (P07358, 12xP02748, P07357, P07360, 2xP01031, P10643, P13671). Reactome uses a nested structure for complexes, which cannot be fully represented in SBML Level 3 Version 1 core
- C3(H2O):CFB [extracellular region]: symbol species_182529; Reactome R-HSA-182529; Reactome R-MMU-182529; Reactome R-CFA-182529; Reactome R-BTA-182529; Reactome R-SSC-182529; Reactome R-DRE-182529; Reactome R-XTR-182529. Derived from a Reactome Complex. Here is Reactomes nested structure for this complex: (2xP01024, P00751). Reactome uses a nested structure for complexes, which cannot be fully represented in SBML Level 3 Version 1 core
- VTN:C5b:C6:C7:C8:C9 [extracellular region]: symbol species_2530442; Reactome R-HSA-2530442; Reactome R-MMU-2530442; Reactome R-RNO-2530442; Reactome R-CFA-2530442; Reactome R-BTA-2530442; Reactome R-SSC-2530442; Reactome R-DRE-2530442; Reactome R-XTR-2530442. Derived from a Reactome Complex. Here is Reactomes nested structure for this complex: (P07358, P02748, P04004, P07357, P07360, 2xP01031, P10643, P13671). Reactome uses a nested structure for complexes, which cannot be fully represented in SBML Level 3 Version 1 core
- VTN:C5b:C6:C7 [extracellular region]: symbol species_2530437; Reactome R-HSA-2530437; Reactome R-MMU-2530437; Reactome R-RNO-2530437; Reactome R-CFA-2530437; Reactome R-BTA-2530437; Reactome R-SSC-2530437; Reactome R-DRE-2530437; Reactome R-XTR-2530437. Derived from a Reactome Complex. Here is Reactomes nested structure for this complex: (P04004, 2xP01031, P10643, P13671). Reactome uses a nested structure for complexes, which cannot be fully represented in SBML Level 3 Version 1 core
- CFB(26-259) [extracellular region]: symbol species_173744; Reactome R-HSA-173744; Reactome R-MMU-173744; Reactome R-CFA-173744; Reactome R-BTA-173744; Reactome R-SSC-173744; Reactome R-DRE-173744; Reactome R-XTR-173744. Derived from a Reactome EntityWithAccessionedSequence. This is a protein
- 11xCbxE-PROS1 [extracellular region]: symbol species_202772; Reactome R-HSA-202772; Reactome R-MMU-202772; Reactome R-RNO-202772; Reactome R-CFA-202772; Reactome R-BTA-202772; Reactome R-SSC-202772; Reactome R-DRE-202772; Reactome R-XTR-202772. Derived from a Reactome EntityWithAccessionedSequence. This is a protein
- C3(H2O) [extracellular region]: symbol species_182450; Reactome R-HSA-182450; Reactome R-MMU-182450; Reactome R-RNO-182450; Reactome R-CFA-182450; Reactome R-BTA-182450; Reactome R-SSC-182450; Reactome R-DRE-182450; Reactome R-XTR-182450. Derived from a Reactome Complex. Here is Reactomes nested structure for this complex: (2xP01024). Reactome uses a nested structure for complexes, which cannot be fully represented in SBML Level 3 Version 1 core
- CD46, CR1 [plasma membrane]: symbol species_977360; Reactome R-HSA-977360; Reactome R-MMU-977360; Reactome R-RNO-977360; Reactome R-CFA-977360; Reactome R-BTA-977362; Reactome R-SSC-977360; Reactome R-DRE-977360; Reactome R-XTR-977360. Derived from a Reactome DefinedSet. This is a list of alternative entities, any of which can perform the given function CR1 and MCP are widely distributed cell surface molecules that bind C4b and C3b, and act as cofactors for Complement factor I, thereby regulating the classical and alternative C3 convertases.
- C5b [extracellular region]: symbol species_173671; Reactome R-HSA-173671; Reactome R-MMU-173671; Reactome R-RNO-173671; Reactome R-CFA-173671; Reactome R-BTA-173671; Reactome R-SSC-173671; Reactome R-DRE-173671; Reactome R-XTR-173671. Derived from a Reactome Complex. Here is Reactomes nested structure for this complex: (2xP01031). Reactome uses a nested structure for complexes, which cannot be fully represented in SBML Level 3 Version 1 core Linked by disulphide bond between positions 559 and 816.